RMI2 (Homo sapiens): relations recorded in PhosphoSitePlus

RMI2 has its phosphorylation controlled by TTK [PMID 24108125, 27251275].